Target: DUOX1
Organism: Homo sapiens
Identifier: Q9NRD9
Protein name: Dual oxidase 1

Regulation collected from pathway and interaction resources:
1. PRKACA (cAMP-dependent protein kinase catalytic subunit alpha) activates DUOX1 [PhosphoSite, SIGNOR, iPTMnet; PMID 19144650]
2. PAX8 (Paired box protein Pax-8) induces transcription of DUOX1 [ExTRI, NTNU.Curated; PMID 17182173]
3. TTF1 (Transcription termination factor 1) represses transcription of DUOX1 [ExTRI, NTNU.Curated; PMID 17182173]
4. Phosphorylation at Ser955 by PRKACA [PhosphoSite, SIGNOR; PMID 19144650]
5. Phosphorylation at Ser1217 by PRKACA [PhosphoSite, SIGNOR; PMID 19144650]
6. Binding partners, no direction known: DUOXA1 [HINT, IntAct; PMID 33420071]

Intercellular roles and location: cell surface, cell surface enzyme, intracellular, plasma membrane, receptor, transmembrane